Regulon: AgaR regulon
Organism: Streptococcus dysgalactiae subsp. equisimilis GGS_124
Source: RegPrecise 3
Regulator type: Transcription factor
Regulation mode: repressor
Size: 6 genes in 2 operons
Method: comparative genomics reconstruction; positions are relative to the first gene's start codon
Biological process: N-acetylgalactosamine utilization
Effector: N-acetylgalactosamine
Regulator family: GntR/Others
Regulator locus tag: SDEG_0678
Regulog: AgaR - Streptococcaceae

Regulated operons:
Operon agaR
  Site: TTTTTTGTTATAATAGCTAA at -51 (score 5.3)
  agaR (SDEG_0678): N-acetylgalactosamine utilization transcriptional regulator AgaR, GntR family
Operon bgaC-gadV-gadW-gadE-gadF
  Site: TTAGCTATTATAACAAAAAA at -89 (score 5.3)
  bgaC (SDEG_0679): Beta-galactosidase (EC 3.2.1.23)
  gadV (SDEG_0680): Predicted galactosamine disaccharide-specific PTS system, IIB component (EC 2.7.1.69)
  gadW (SDEG_0681): Predicted galactosamine disaccharide-specific PTS system, IIC component (EC 2.7.1.69)
  gadE (SDEG_0682): Predicted galactosamine disaccharide-specific PTS system, IID component (EC 2.7.1.69)
  gadF (SDEG_0683): Predicted galactosamine disaccharide-specific PTS system, IIA component (EC 2.7.1.69)
